IL7R: pathway-derived functional interactions
Reactome functional interaction network. Organism: Homo sapiens.

IL7R is acted on by [expression control] SP1.
IL7R is functionally linked, without direction, to [same complex, shared input] AAK1, ACTR2, ACTR3, AMPH, ARPC1A, ARPC2, ARPC3, ARPC4, ARPC5, BIN1, CLTA, CLTB, CLTC, CLTCL1, CTTN, DNAJC6, DNM2, EPS15, FCHO1, FCHO2, FNBP1, FNBP1L, GAK, GAPVD1, HIP1, HIP1R, HSPA8, IL2RG, IL7, IRS1, IRS2, ITSN1, JAK1, JAK3, NECAP1, OCRL, PACSIN2, PIK3C2A, RAB5A, REPS1, SGIP1, SH3GL2, SNX9, STAT3, STAT5A, STAT5B, SYNJ1, SYNJ2, TRIP10, TSLP, WASL.
IL7R is functionally linked, without direction, to [same complex] CRLF2.
IL7R is inhibited by (-) [inhibition, same complex, shared input] AP2A1, AP2A2, AP2B1, AP2M1, AP2S1.